LHX5 (LIM homeobox 5)
Homo sapiens, CollecTRI2

Regulator class: DNA-binding transcription factor
Content: signed links from curated resources and from text mining of abstracts (ExTRI2); counts in brackets are statements of an increase or a decrease

Activated targets (8):
- TP73 (tumor protein p73): ExTRI2; PMID 20685998
- PAX2 (paired box 2): ExTRI2 (3 up, 0 down); PMID 17166926
- FOXB1 (forkhead box B1): ExTRI2; PMID 26578897
- SIM2 (SIM bHLH transcription factor 2): ExTRI2; PMID 26578897
- LHX1 (LIM homeobox 1): ExTRI2; PMID 26578897
- SLC32A1 (solute carrier family 32 member 1): ExTRI2; PMID 17166926
- PAX8 (paired box 8): ExTRI2; PMID 17166926
- PAX5 (paired box 5): ExTRI2; PMID 17166926

Repressed targets (1):
- SHH (sonic hedgehog signaling molecule): ExTRI2; PMID 26321924
